Pvr (MGI:MGI:107741)
Organism: Mus musculus
Type: Gene Ontology causal activity model

Annotated activities:
- Pvr has dynein light chain binding; input Dynlt1; occurs in neuroblast (sensu Vertebrata) [PMID 11751937]
- Pvr acts causally upstream of or within cell migration [PMID 12740392]
- Pvr acts causally upstream of or within cell-cell adhesion [PMID 12740392]
- Pvr has protein binding; input Tigit [PMID 21416464]
- Pvr has protein binding; input Cd226 [PMID 15752754]
- Pvr has protein binding [PMID 12740392]
- Pvr has protein binding; input Cd96 [PMID 24658051]
Other statements:
- Pvr (located in cell surface) [PMID 27733379]
- Pvr (located in plasma membrane) [PMID 22027834]